A mathematical model

Compartments: cell; EC; PM

Species
- mRNA_R [cell]: initial 0
- A [cell]: initial 0
- R [cell]: initial 0
- PrmA [cell]: initial (KMOLE / cell)
- PrmR [cell]: initial (KMOLE / cell)
- C [cell]: initial 0
- PrmA_bound [cell]: initial 0
- PrmR_bound [cell]: initial 0
- mRNA_A_ [cell]: initial 0

Reactions
1. C_decay: C [cell] <=> R [cell]
   rate = ((delta_A * C) - (Kr * R))
   with delta_A = common_delta_A s-1, Kr = 0 s-1
   in cell
2. A_decay: A [cell] => (nothing)
   rate = (delta_A * A)
   with delta_A = common_delta_A s-1, Kr = 0 uM.s-1
   in cell
3. mRNA_A_decay: mRNA_A_ [cell] => (nothing)
   rate = (delta_MA * mRNA_A_)
   with delta_MA = 10 s-1, Kr = 0 uM.s-1
   in cell
4. mRNA_R_decay: mRNA_R [cell] => (nothing)
   rate = (delta_MR * mRNA_R)
   with delta_MR = 0.5 s-1, Kr = 0 uM.s-1
   in cell
5. AR_binding: A [cell] + R [cell] <=> C [cell]
   rate = (((gamma_C * A) * R) - (Kr * C))
   with gamma_C = (2.0 / KMOLE) s-1.uM-1, Kr = 0 s-1
   in cell
6. R_decay: R [cell] => (nothing)
   rate = (delta_R * R)
   with delta_R = 0.2 s-1, Kr = 0 uM.s-1
   in cell
7. A_trnscr: PrmA [cell] <=> mRNA_A_ [cell] + PrmA [cell]
   rate = ((Kf * PrmA) - ((Kr * mRNA_A_) * PrmA))
   with Kf = alphaA s-1, Kr = 0 s-1.uM-1, alphaA = 50 s-1
   in cell
8. active_A_trnscr: PrmA_bound [cell] <=> mRNA_A_ [cell] + PrmA_bound [cell]
   rate = ((Kf * PrmA_bound) - ((Kr * mRNA_A_) * PrmA_bound))
   with Kf = alphaA_prmbound s-1, Kr = 0 s-1.uM-1, alphaA_prmbound = 500 s-1
   in cell
9. R_trnsc: PrmR [cell] <=> mRNA_R [cell] + PrmR [cell]
   rate = ((Kf * PrmR) - ((Kr * mRNA_R) * PrmR))
   with Kf = alphaR s-1, Kr = 0 s-1.uM-1, alphaR = 0.01 s-1
   in cell
10. active_R_trnsc: PrmR_bound [cell] <=> mRNA_R [cell] + PrmR_bound [cell]
   rate = ((Kf * PrmR_bound) - ((Kr * mRNA_R) * PrmR_bound))
   with Kf = alphaR_prmbound s-1, Kr = 0 s-1.uM-1, alphaR_prmbound = 50 s-1
   in cell
11. PrmA_activation: PrmA [cell] + A [cell] <=> PrmA_bound [cell]
   rate = (((gamma_A * PrmA) * A) - (theta_A * PrmA_bound))
   with gamma_A = (1.0 / KMOLE) s-1.uM-1, theta_A = 50 s-1
   in cell
12. PrmR_activation: PrmR [cell] + A [cell] <=> PrmR_bound [cell]
   rate = (((gamma_R * PrmR) * A) - (theta_R * PrmR_bound))
   with gamma_R = (1.0 / KMOLE) s-1.uM-1, theta_R = 100 s-1
   in cell
13. R_trnsl: mRNA_R [cell] <=> R [cell] + mRNA_R [cell]
   rate = ((Kf * mRNA_R) - ((Kr * R) * mRNA_R))
   with Kf = betaR s-1, Kr = 0 s-1.uM-1, betaR = 5 s-1
   in cell
14. A_trnsl: mRNA_A_ [cell] <=> A [cell] + mRNA_A_ [cell]
   rate = ((Kf * mRNA_A_) - ((Kr * A) * mRNA_A_))
   with Kf = betaA s-1, Kr = 0 s-1.uM-1, betaA = 50 s-1
   in cell

Parameters
common_delta_A = 1 s-1

This is ARClock_withLocalization (Virtual Cell model, repository mjohn218/NIMBioS-Data).



cloned from 'CSHL 2012 Exercise 7' owned by user osmanjhuedu
cloned from 'CSHL 2012 Exercise 7' owned by user ion
cloned from 'CSH_2010_circadian_clock_ODEonly' owned by user les
cloned from 'CSH_2010_circadian_clock' owned by user boris
Minimal model of circadian clock, Vilar et al., PNAS (2002)